# Mevalonate kinase deficiency
KEGG disease H00206
Category: Inherited metabolic disorder

Mevalonate kinase deficiency is an autosomal recessive disorder, which is identified as the cause of two inherited human autoinflammatory disorders: mevalonic aciduria (MVA) and hyperimmunoglobulinemia D syndrome (HIDS). Mevalonate kinase is located at the beginning of the cholesterol biosynthesis pathway compromising the biosynthesis of nonsterol isoprenes in addition to cholesterol. Patients of MVA show the symptoms, including dysmorphic features, cataracts, and neurologic symptoms. The majority of patients with HIDS experience only recurrent febrile crises, without any neurologic abnormalities or dysmorphic features. Mevalonic kinase activity in HIDS patients is generally in the range of 5-15% of normal as compared to 0-4% in MVA.

Genes
MVK (mevalonate kinase)

Pathways
Terpenoid backbone biosynthesis (hsa00900)

Networks
Cholesterol biosynthesis (nt06034)

Drugs
Canakinumab

Subgroups
Hyper-IgD syndrome
Mevalonic aciduria

Classification
Human diseases in ICD-11 classification > 05 Endocrine, nutritional or metabolic diseases > Metabolic disorders > Inborn errors of metabolism > 5C52  Inborn errors of lipid metabolism
Pathway-based classification of diseases > Lipid/glycolipid metabolism > nt06034  Cholesterol biosynthesis

Cross-references
ICD-11: 5C52.10
MeSH: D054078
OMIM: 260920 610377

References
Buhaescu I and Izzedine H. Mevalonate pathway: a review of clinical and therapeutical implications. Clin Biochem 40:575-84 (2007) doi:10.1016/j.clinbiochem.2007.03.016
Haas D and Hoffmann GF. Mevalonate kinase deficiencies: from mevalonic aciduria to hyperimmunoglobulinemia D syndrome. Orphanet J Rare Dis 1:13 (2006) doi:10.1186/1750-1172-1-13
Mandey SH et al. Mutational spectrum and genotype-phenotype correlations in mevalonate kinase deficiency. Hum Mutat 27:796-802 (2006) doi:10.1002/humu.20361
Prietsch V et al. Mevalonate kinase deficiency: enlarging the clinical and biochemical spectrum. Pediatrics 111:258-61 (2003) doi:10.1542/peds.111.2.258
